Cholesterol-5beta,6beta-epoxide (cpd03209) in ModelSEED biochemistry

formula C27H46O2, charge 0, mass 402.0; SMILES CC(C)CCC[C@@H](C)[C@H]1CC[C@H]2[C@@H]3C[C@H]4O[C@]45C[C@@H](O)CC[C@]5(C)[C@H]3CC[C@]12C; InChIKey PRYIJAGAEJZDBO-DTLXENBRSA-N

Synonyms: (3-beta,5-beta,6-beta)-5,6-Epoxycholestan-3-ol; 5,6-beta-epoxy-5-beta-cholestan-3-beta-ol; 5,6beta-Epoxy-5beta-cholestan-3beta-ol; 5,6beta-epoxy-5beta-cholestan-3beta-ol; 5,6beta-epoxy-cholesterol; 5,beta6beta-epoxy-cholestan-3beta-ol; 5beta,6beta-Epoxycholestan-3beta-ol; 5beta-6beta-Epoxycholestan-3beta-ol

KEGG C05418; MetaCyc CPD-8897; ChEBI 28164

Formed in:
- NADPH + O2 + H+ + Cholesterol => H2O + NADP + Cholesterol-5beta,6beta-epoxide (rxn01060, EC 1.14.13.-)
Consumed in:
- H2O + Cholesterol-5beta,6beta-epoxide <=> 3beta,5alpha,6beta-Cholestanetriol (rxn03278, EC 3.3.2.11)